Radial spoke complex, flagellar variant
Organism: Homo sapiens
Complex Portal accession: CPX-8164
Also called: RS1 complex

Mechanochemical signal transducer acting between the central pair of microtubules and dyneins in motile cilia and flagella to modulates the beat frequency, amplitude, and waveform of their movement. The majority of motile cilia and flagella are composed of an array of microtubules, typically arranged in in nine doublet pairs around the central pair (the 9+2 axoneme). Each 96-nm-long axonemal unit contains three radical spokes, RS1, RS2, and RS3 which each maintain a T-shaped morphology

Properties: The radial spoke (RS) is a T-shaped protein complex with a globular head pointing toward the central pair of microtubules and a stalk anchored on each A-tubule of the nine dynein arm-containing peripheral doublet microtubules. The head of the complex consists of RSPH1, RSPH3, RSPH4A, and RSPH9 with RSPH4A and RSPH9 forming a compact body extending laterally with two long arms of twisted RSPH1 beta-sheets and potentially connecting dorsally via RSPH3 to the RS stalk. The two RSPH1 arms create the stretched-out configuration of the RS head complex and may enlarge the interaction of the RS with the apparatus of the central pair.

Gene Ontology: radial spoke (GO:0001534); 9+2 motile cilium (GO:0097729); sperm flagellum (GO:0036126); flagellated sperm motility (GO:0030317)

Components:
- NME5 (Nucleoside diphosphate kinase 5, UniProt P56597)
- DNAJB13 (DnaJ homolog subfamily B member 13, UniProt P59910)
- CYB5D1 (Cytochrome b5 domain-containing protein 1, UniProt Q6P9G0)
- RSPH3 (Radial spoke head protein 3 homolog, UniProt Q86UC2), 2 copies
- CFAP206 (Cilia- and flagella-associated protein 206, UniProt Q8IYR0)
- IQUB (IQ motif and ubiquitin-like domain-containing protein, UniProt Q8NA54)
- DYDC1 (DPY30 domain-containing protein 1, UniProt Q8WWB3)
- RSPH1 (Radial spoke head 1 homolog, UniProt Q8WYR4), 2 copies
- ROPN1L (Ropporin-1-like protein, UniProt Q96C74)
- DYNLL2 (Dynein light chain 2, cytoplasmic, UniProt Q96FJ2)
- RSPH6A (Radial spoke head protein 6 homolog A, UniProt Q9H0K4), 2 copies
- RSPH9 (Radial spoke head protein 9 homolog, UniProt Q9H1X1), 2 copies
- RSPH14 (Radial spoke head 14 homolog, UniProt Q9UHP6)

Disease: A rare, genetically heterogeneous, primarily respiratory disorder characterized by chronic upper and lower respiratory tract disease. Approximately half of PCD patients have an organ laterality defect (situs inversus totalis or situs ambiguus/heterotaxy). [MONDO:0016575]
hu.MAP: huMAP3_02925.1, huMAP3_04375.1
Evidence: biological system reconstruction evidence based on inference from background scientific knowledge used in manual assertion (ECO:0005547)
References: PMID 36355624, PMID 25473808, PMID 36417862, PMID 33852348, PMID 23993197, PMID 34871179